Reaction: Glycine + Lipoylprotein <-> CO2 + S-Aminomethyldihydrolipoylprotein (SABIO-RK)

Gallus gallus: glycine dehydrogenase (decarboxylating) (EC 1.4.4.2), GLDC (P15505), GCSH (P11183). Source: The mitochondrial glycine cleavage system. Functional association of glycine decarboxylase and aminomethyl carrier protein (PMID 7440563).
  - Glycine + Lipoylprotein => S-Aminomethyldihydrolipoylprotein + CO2; tissue liver; cofactor Pyridoxal phosphate; rate law Michaelis-Menten; 37 °C; concentration(unknown compound) 0.016 mg/ml, concentration(Glycine) 0.001 to 0.006 M, concentration(Pyridoxal phosphate) 0.0001 M, concentration(unknown compound) 0.0024 mg/ml, Km(Glycine) 0.02 M, concentration(CO2) 0.0025 to 0.02 M
  - S-Aminomethyldihydrolipoylprotein + CO2 => Glycine + Lipoylprotein; tissue liver; cofactor Pyridoxal phosphate; rate law Michaelis-Menten; 37 °C; concentration(CO2) 0.0025 to 0.02 M, concentration(Pyridoxal phosphate) 0.0001 M, concentration(unknown compound) 0.0024 mg/ml, concentration(unknown compound) 0.016 mg/ml, Km(CO2) 0.034 M, concentration(Glycine) 0.001 to 0.006 M
  - Lipoylprotein + Glycine => CO2 + S-Aminomethyldihydrolipoylprotein; tissue liver; inhibited by Methylamine; cofactor Pyridoxal phosphate; rate law Competitive inhibition; 37 °C; concentration(Pyridoxal phosphate) 0.0001 M, concentration(unknown compound) 0.0072 mg/ml, concentration(Methylamine) 0 to 0.02 M, concentration(Glycine) 0.001 to 0.016 M, Ki(Methylamine) 0.028 M, concentration(unknown compound) 0.016 mg/ml
Rattus norvegicus: glycine dehydrogenase (decarboxylating) (EC 1.4.4.2), Q9WUP5. Source: Purification and properties of glycine decarboxylase, a component of the glycine  cleavage system, from rat liver mitochondria and immunochemical comparison of this enzyme from various sources (PMID 6778858).
  - Glycine + Lipoylprotein => CO2 + S-Aminomethyldihydrolipoylprotein; tissue liver; rate law Michaelis-Menten; pH 6.2, 37 °C; Km(Glycine) 0.0066 M, concentration(Lipoylprotein) 0.1 mg/ml, Vmax 1.742e-05 mol s^-1 g^-1, concentration(unknown compound) 0.0083 mg/ml, concentration(Glycine) 0 to 0.01 M
  - Lipoylprotein + Glycine => CO2 + S-Aminomethyldihydrolipoylprotein; tissue liver; rate law Michaelis-Menten; pH 6.2, 37 °C; concentration(unknown compound) 0.0083 mg/ml, Km(Lipoylprotein) 7.4e-06 M, concentration(Lipoylprotein) 0 to 0.1 mg/ml, concentration(Glycine) 0.01 M, Vmax 1.742e-05 mol s^-1 g^-1